An enzyme

Reaction
* 5-formyl-3-hydroxy-2-methylpyridine-4-carboxylate + NAD+ + H2O = 3-hydroxy-2-methylpyridine-4,5-dicarboxylate + NADH + H+

Reactions in KEGG
* 3-Hydroxy-2-methylpyridine-4,5-dicarboxylate + NADH + H+ <=> 2-Methyl-3-hydroxy-5-formylpyridine-4-carboxylate + H2O + NAD+ (R04524)

Substrates
* 5-formyl-3-hydroxy-2-methylpyridine-4-carboxylate; NAD+; H2O

Products
* 3-hydroxy-2-methylpyridine-4,5-dicarboxylate; NADH; H+

Pathways
* Vitamin B6 metabolism (map00750)
* Microbial metabolism in diverse environments (map01120)

The enzyme described above: 5-formyl-3-hydroxy-2-methylpyridine 4-carboxylic acid 5-dehydrogenase
EC 1.2.1.100
Class: Oxidoreductases > Acting on the aldehyde or oxo group of donors > With NAD+ or NADP+ as acceptor
Systematic name: 5-formyl-3-hydroxy-2-methylpyridine-4-carboxylate:NAD+ 5-oxidoreductase
Also called: mlr6793 (locus name)

Comment
* The enzyme, characterized from the bacteria Pseudomonas sp. MA-1 and Mesorhizobium loti, participates in the degradation of pyridoxine (vitamin B6).

Orthologs
* 5-formyl-3-hydroxy-2-methylpyridine 4-carboxylic acid 5-dehydrogenase (K18612)

History
* EC 1.2.1.100 created 2018

References
* Lee YC et al. Enzymes of vitamin B6 degradation. Purification and properties of isopyridoxal dehydrogenase and 5-formyl-3-hydroxy-2-methylpyridine-4-carboxylic-acid dehydrogenase. J Biol Chem 261:15106-11 (1986) PMID:3533936
* Yokochi N et al. Gene identification and characterization of 5-formyl-3-hydroxy-2-methylpyridine 4-carboxylic acid 5-dehydrogenase, an NAD+-dependent dismutase. J Biochem 145:493-503 (2009) PMID:19218190
* Mugo AN et al. Crystal structure of 5-formyl-3-hydroxy-2-methylpyridine 4-carboxylic acid 5-dehydrogenase, an NAD(+)-dependent dismutase from Mesorhizobium loti. Biochem Biophys Res Commun 456:35-40 (2015) PMID:25446130
